conserved hypothetical protein (PA0392); also called yggT

Organism: Pseudomonas aeruginosa PAO1
Location: Cytoplasmic Membrane

Gene Ontology:
Component: membrane